Organism: Escherichia coli
Category: Metabolite Pathway / Metabolic

Description
Cyclopropane fatty acids (CFA) are synthesized by the modification of an unsaturated bond of acyl chains of phospholipid bilayers by methylenation via cyclopropane fatty acyl phospholipid synthase. CFA phospholipid synthase is a unique enzyme in that it acts on the nonpolar part of the phospholipids. The bond that is modified is about nine to eleven carbon atoms from the glycerol backbone. S-adenosyl-L-methionine donates a methylene group to the cis double bond of the unsaturated fatty acid. CFA synthase acts on phosphatidylethanolamine, phosphatidylglycerol and phosphatidylcholine. Cyclopropane fatty acids in the cytoplasmic membrane protect cells from ethanol, high osmotic pressure and other environmental stressors.

Reactions
1. a [phospholipid] olefinic fatty acid + S-Adenosylmethionine => S-Adenosylhomocysteine + a [phospholipid] cyclopropane fatty acid + Hydrogen Ion; catalyst: cyclopropane fatty acyl phospholipid synthase (cfa); EC 2.1.1.79

Linked pathways
S-Adenosyl-L-Methionine Cycle via S-Adenosylhomocysteine; S-Adenosyl-L-Methionine Biosynthesis via S-Adenosylmethionine

Proteins
Cyclopropane-fatty-acyl-phospholipid synthase (cfa, P0A9H7)

Metabolites
Hydrogen Ion; S-Adenosylhomocysteine; S-Adenosylmethionine; a [phospholipid] cyclopropane fatty acid; a [phospholipid] olefinic fatty acid

References
PMID 9882672, PMID 26828814, PMID 1445840, PMID 9097039, PMID 9278503

Pathway: Cyclopropane Fatty Acid (CFA) Biosynthesis (SMP0002121, PW002109)